7-benzyloxy-4-trifluoromethylcoumarin
Rattus norvegicus, Comparative Toxicogenomics Database, MeSH C419147

Interactions in context:
- acetonitrile inhibits the reaction [CYP2B1 protein results in increased metabolism of 7-benzyloxy-4-trifluoromethylcoumarin] (PMID 19858067)
- Clotrimazole inhibits the reaction [CYP2B1 protein results in increased metabolism of 7-benzyloxy-4-trifluoromethylcoumarin] (PMID 19858067)
- CYP2B1 protein results in increased metabolism of 7-benzyloxy-4-trifluoromethylcoumarin (PMID 19858067)
- Dimethyl Sulfoxide inhibits the reaction [CYP2B1 protein results in increased metabolism of 7-benzyloxy-4-trifluoromethylcoumarin] (PMID 19858067)
- Ketoconazole inhibits the reaction [CYP2B1 protein results in increased metabolism of 7-benzyloxy-4-trifluoromethylcoumarin] (PMID 19858067)
